Pathway: 5,6,7,8-tetrahydromethanopterin biosynthesis
Organism: Methanococcus maripaludis (strain C5 / ATCC BAA-1333)

Class: Cofactor biosynthesis

Member: GTP cyclohydrolase MptA, gene mptA (MmarC5_1646), UniProt A4G0F9, EC 3.5.4.39
  GTP + H2O = 7,8-dihydroneopterin 2',3'-cyclic phosphate + formate + diphosphate + H(+) [RHEA:25860]
  Cofactors: Fe(2+)
  Evidence for the pathway: by sequence model
